Ortholog: Hermansky-Pudlak syndrome 4 protein
KEGG ortholog K20194
Symbol: HPS4

[Diseases]
Hermansky-Pudlak syndrome (H00166)

[Functional classification]
KEGG Orthology (KO) > Brite Hierarchies > Protein families: genetic information processing > Membrane trafficking
Membrane trafficking > Endosome - Lysosome transport > Others > BLOC-3 complex

[Genes in model organisms]
Homo sapiens (human): HPS4
Mus musculus (house mouse): Hps4
Drosophila melanogaster (fruit fly): HPS4
Rattus norvegicus (rat): Hps4
Danio rerio (zebrafish): hps4

[Cross-references]
GO: 0031085

[References]
Martina JA et al. BLOC-3, a protein complex containing the Hermansky-Pudlak syndrome gene products HPS1 and HPS4. J Biol Chem 278:29376-84 (2003) doi:10.1074/jbc.M301294200
